Regulon: MntR regulon
Organism: Streptococcus equi subsp. zooepidemicus MGCS10565
Source: RegPrecise 3
Regulator type: Transcription factor
Regulation mode: repressor
Size: 9 genes in 3 operons
Method: comparative genomics reconstruction; positions are relative to the first gene's start codon
Biological process: Manganese homeostasis
Effector: Manganese ion, (Mn2+)
Regulator family: DtxR
Regulator locus tag: Sez_1470
Regulog: MntR - Streptococcaceae

Regulated operons:
Operon mntR
  Site: TTAATTAAGTATAGTTAATTAT at -116 (score 6.2)
  mntR (Sez_1470): Manganese homeostasis transcriptional regulator MntR, DtxR family
Operon mntA-mntB-mntC
  Site: ATAATTAACTATACTTAATTAA at -51 (score 6.4)
  mntA (Sez_1469): Manganese ABC transporter, substrate-binding protein
  mntB (Sez_1468): Manganese ABC transporter, ATP-binding protein
  mntC (Sez_1467): Manganese ABC transporter, permease protein
Operon nikA-nikB-nikC-nikD-nikE
  Site: TAAATTAACCATACTTAATTTT at -79 (score 5.9)
  nikA (Sez_1456): Nickel ABC transporter, substrate-binding protein
  nikB (Sez_1455): Nickel ABC transporter, permease protein 1
  nikC (Sez_1454): Nickel ABC transporter, permease protein 2
  nikD (Sez_1453): Nickel ABC transporter, ATP-binding protein 1
  nikE (Sez_1452): Nickel ABC transporter, ATP-binding protein 2
